The L-Lysine Exporter (LysE) Family (TC 2.A.75)
===============================================

Transporter Classification Database family. Class 2: Electrochemical Potential-driven Transporters; subclass 2.A: Porters (uniporters, symporters, antiporters). Superfamily: LysE Superfamily. 4 transport systems.

2.A.75.1.1  D- and L-lysine, L-histidine and L-arginine exporter (LysE) (Stäbler et al. 2011). The system may also export L-citrulline (Lubitz et al. 2016).
Example: LysE of Corynebacterium glutamicum [Actinobacteria]
Substrates: lysine, L-citrulline, arginine, histidine
Protein: lysE (P94633) - Lysine exporter LysE - Corynebacterium glutamicum (strain ATCC 13032 / DSM 20300 / JCM 1318 / BCRC 11384 / CCUG 27702 / LMG 3730 / NBRC 12168 / NCIMB 10025 / NRRL B-2784 / 534) - 6 TMS - Cell inner membrane / Multi-pass membrane protein
PMIDs: 8971704, 12948626
Pfam: PF01810

2.A.75.1.2  L-arginine exporter (ArgO or YggA) (Nandineni and Gowrishankar 2004). ArgP-ArgO of E. coli exhibits transcriptional cross activity with the corresponding pair, LysG-LysE of Corynebacterium glutamicum (Marbaniang and Gowrishankar 2012). ArgO when overproducted confers sensitivity to the toxic arginine analogue, canavanine and catalyzes export of L-lysine (Pathania and Sardesai 2015). ArgO assumes an Nin-Cout configuration, potentially forming a five-transmembrane helix bundle flanked by a cytoplasmic N-terminal domain (NTD) comprising roughly its first 38 to 43 amino acyl residues and a short periplasmic C-terminal region (CTR). Mutagenesis studies indicate that the CTR, but not the NTD, is dispensable for ArgO function in vivo, and that a pair of conserved aspartate residues, located near the opposing edges of the cytoplasmic membrane, may play a pivotal role in facilitating transmembrane Arg flux (Pathania et al. 2016). ArgO possesses a membrane topology that is distinct from that reported for LysE, with substantial variation in the topological arrangement of the proximal one-third portions of the two exporters. The Arg-translocating conduit is formed by a monomer of ArgO (Pathania et al. 2016).
Example: ArgO (YggA) of E. coli [Proteobacteria]
Substrates: lysine, arginine, histidine
Protein: argO (P11667) - Arginine exporter protein ArgO - Escherichia coli (strain K12) - 6 TMS - Cell inner membrane / Multi-pass membrane protein
PMIDs: 9278503, 16738553, 2546007, 15150242, 15919996
Pfam: PF01810

2.A.75.1.3  Putative amino-acid transporter Rv0488/MT0507BacteriaRv0488 of Mycobacterium tuberculosis
Substrates: alpha-amino acid
Protein: MT0507 (P64711) - Putative amino-acid transporter MT0507 - Mycobacterium tuberculosis (strain CDC 1551 / Oshkosh) - 5 TMS - Cell membrane / Multi-pass membrane protein
PMIDs: 9634230, 12218036
Pfam: PF01810

2.A.75.1.4  Canavanine exporter of 202 aas and 6 TMSs, MsiA, promoting canavanine resistance (Cai et al. 2009). Canavanine is a plant product present in seeds and plant exudates.
Example: MsiA of Mesorhizobium tianshanense [Proteobacteria]
Substrates: L-canavanine
Protein: B5U2Z3 - MsiA - Mesorhizobium tianshanense - 6 TMS